Regulator: mir-10b
Type: microRNA
Organism: Homo sapiens
Identifier: URS00004CAC40_9606

Targets:
- mir-10b (microRNA) down-regulates the quantity of CADM2 by destabilization. PMID 25477897